Organism: Histophilus somni (strain 129Pt) (Haemophilus somnus)

Sub-pathway: N-acetyl-alpha-D-glucosamine 1-phosphate from alpha-D-glucosamine 6-phosphate (route II)
Step 2 of 2: Bifunctional protein GlmU, gene glmU (HS_0333), UniProt Q0I1G0, EC 2.7.7.23, 2.3.1.157
  alpha-D-glucosamine 1-phosphate + acetyl-CoA = N-acetyl-alpha-D-glucosamine 1-phosphate + CoA + H(+) [RHEA:13725]
  N-acetyl-alpha-D-glucosamine 1-phosphate + UTP + H(+) = UDP-N-acetyl-alpha-D-glucosamine + diphosphate [RHEA:13509]
  Cofactors: Mg(2+)
  Location: Cytoplasm
  Function: Catalyzes the last two sequential reactions in the de novo biosynthetic pathway for UDP-N-acetylglucosamine (UDP-GlcNAc). The C-terminal domain catalyzes the transfer of acetyl group from acetyl coenzyme A to glucosamine-1-phosphate (GlcN-1-P) to produce N-acetylglucosamine-1-phosphate (GlcNAc-1-P), which is converted into UDP-GlcNAc by the transfer of uridine 5-monophosphate (from uridine 5-triphosphate), a reaction catalyzed by the N-terminal domain.
  Evidence for the pathway: by sequence model

Sub-pathway: UDP-N-acetyl-alpha-D-glucosamine from N-acetyl-alpha-D-glucosamine 1-phosphate
Step 1 of 1: Bifunctional protein GlmU, gene glmU (HS_0333), UniProt Q0I1G0, EC 2.7.7.23, 2.3.1.157
  alpha-D-glucosamine 1-phosphate + acetyl-CoA = N-acetyl-alpha-D-glucosamine 1-phosphate + CoA + H(+) [RHEA:13725]
  N-acetyl-alpha-D-glucosamine 1-phosphate + UTP + H(+) = UDP-N-acetyl-alpha-D-glucosamine + diphosphate [RHEA:13509]
  Cofactors: Mg(2+)
  Location: Cytoplasm
  Evidence for the pathway: by sequence model

Pathway: UDP-N-acetyl-alpha-D-glucosamine biosynthesis (nucleotide-sugar biosynthesis) in Histophilus somni (strain 129Pt) (Haemophilus somnus).
